GTSF1L (Homo sapiens): relations recorded in Comparative Toxicogenomics Database
Pathway Commons computed the links between genes from records about chemicals. Many just mean that two genes share a chemical or a treatment in the cited papers.

GTSF1L is affected by CGP 52608 [PMID 28238834]; benzo[a]pyrene [PMID 27901495]; clothianidin [PMID 31626844]; fonofos [PMID 22847954]; methylmercury chloride [PMID 28001369]; parathion [PMID 22847954]; terbufos [PMID 22847954].
GTSF1L is in a complex with RORA.